alpha-Kdo-(2->8)-alpha-Kdo-(2->4)-alpha-Kdo-(2->6)-lipid IVA (cpd21115) in ModelSEED biochemistry

formula C92H159N2O44P2, charge -7, mass 2064.0; SMILES CCCCCCCCCCC[C@@H](O)CC(=O)N[C@H]1[C@H](OC[C@H]2O[C@H](OP(=O)([O-])[O-])[C@H](NC(=O)C[C@H](O)CCCCCCCCCCC)[C@@H](OC(=O)C[C@H](O)CCCCCCCCCCC)[C@@H]2O)O[C@H](CO[C@]2(C(=O)[O-])C[C@@H](O[C@]3(C(=O)[O-])C[C@@H](O)[C@@H](O)[C@@H]([C@H](O)CO[C@]4(C(=O)[O-])C[C@@H](O)[C@@H](O)[C@@H]([C@H](O)CO)O4)O3)[C@@H](O)[C@@H]([C@H](O)CO)O2)[C@@H](OP(=O)([O-])[O-])[C@@H]1OC(=O)C[C@H](O)CCCCCCCCCCC; InChIKey CYXUODONHIAJMC-SGONGESZSA-G

Synonyms: Kdo3-lipid IVA; alpha-Kdo-(2->8)-alpha-Kdo-(2->4)-alpha-Kdo-(2->6)-lipid IVA (E. coli)

KEGG C19875, G13060; MetaCyc CPD-12281; ChEBI 86234

Formed in:
- CMP-KDO + kdo2-lipid iva => CMP + H+ + alpha-Kdo-(2->8)-alpha-Kdo-(2->4)-alpha-Kdo-(2->6)-lipid IVA (rxn16607, EC 2.4.99.14)
Consumed in:
- CMP-KDO + alpha-Kdo-(2->8)-alpha-Kdo-(2->4)-alpha-Kdo-(2->6)-lipid IVA => CMP + H+ + alpha-Kdo-(2->8)-[alpha-Kdo-(2->4)]-alpha-Kdo-(2->4)-alpha-Kdo-(2->6)-lipid IVA (rxn16608, EC 2.4.99.15)